MRPS33 (Homo sapiens): relations recorded in Comparative Toxicogenomics Database
Gene-to-gene relations here were derived automatically, often by joining two papers through a shared chemical. They need not mean that one gene acts on the other.

MRPS33 has its state changed by AQP7 [PMID 11972053, 32406909]; AQP9 [PMID 11972053, 19341753, 32406909]; AS3MT [PMID 28537708, 32406909]; CTSL [PMID 23968587, 32406909]; GSTO1 [PMID 16930657, 32406909]; PNP [PMID 12928150, 19248796, 32406909]; SLCO1B1 [PMID 16479312, 32406909].
MRPS33 is affected by 17beta-estradiol [PMID 23019147]; 2-methylcholine [PMID 21179406]; 4,4'-sulfonyldiphenol [PMID 31601247]; CGP 52608 [PMID 28238834]; Lactic Acid [PMID 30851411]; Resveratrol [PMID 23557933]; Selenium [PMID 19244175]; acrylamide [PMID 32763439]; aflatoxin B1 [PMID 27153756]; aristolochic acid A [PMID 33212167]; arsenite(3-) [PMID 23974009, 32406909]; atrazine [PMID 22378314]; benzo[a]pyrene [PMID 27901495]; copper(II) sulfate [PMID 19549813]; doxorubicin [PMID 26873546, 29803840]; isotretinoin [PMID 20436886]; ivermectin [PMID 32959892]; lipopolysaccharide [PMID 31059760]; paracetamol [PMID 25704631, 31059760]; ribonucleotide; sunitinib [PMID 31533062]; urethane [PMID 28818685].
MRPS33 is in a complex with G3BP1; RORA.